Ptgdr2 (MGI:MGI:1330275)
GO-CAM causal activity model. Organism: Mus musculus.

Annotated activities:
- Ptgdr2 has G protein-coupled receptor activity [direct assay: PMID 12878180]
- Ptgdr2 acts causally upstream of or within negative regulation of male germ cell proliferation [mutant phenotype: PMID 25142465]
- Ptgdr2 acts causally upstream of or within chemotaxis [direct assay: PMID 12878180]
- Ptgdr2 acts causally upstream of or within calcium-mediated signaling [direct assay: PMID 12878180]
- Ptgdr2 acts causally upstream of or within G protein-coupled receptor signaling pathway [sequence similarity: PMID 9931443]
- Ptgdr2 acts causally upstream of or within adenylate cyclase-inhibiting G protein-coupled receptor signaling pathway [direct assay: PMID 12878180]
- Ptgdr2 acts causally upstream of or within positive regulation of G protein-coupled receptor signaling pathway [direct assay: PMID 12878180]
- Ptgdr2 has prostaglandin D receptor activity [direct assay: PMID 25142465]
- Ptgdr2 has prostaglandin F receptor activity [direct assay: PMID 12878180]
- Ptgdr2 has prostaglandin J receptor activity [direct assay: PMID 12878180]
Other statements:
- Ptgdr2 (located in plasma membrane) [sequence similarity: PMID 9931443]